Pathway figure: PAK signaling in cancer
Paper: PAK signaling in cancer. Diana Zi Ye, et al. Cell Logist. 2012 Apr 1;2(2):105-116. PMC3490961, F1
Automatic matches of the figure's words to Homo sapiens gene names (unchecked): AKT1, RAC1, RAC2, RAC3, RHOG, MTG1, RAF1, BRAF, PAK1, PAK2, PAK3, PAK4, PAK5, PAK6, ITK, SLC22A3, MAP2K7, MAP2K1, MAP2K2, LIMK1, EPHB2, MAPK1, MAPK3, CFL1, CFL2, DSTN, NFKB1, RELA, RELB, REL, NFKB2, BAD

Caption: Figure 1. PAKs and cancer hallmarks. PAKs are effectors of Rac/Cdc42 and play a key role in some of cancer hallmarks, including proliferative signaling, resisting cell death, activating invasion and metastasis and inducing angiogenesis. PAKs can regulate cell proliferation through the Raf/Mek pathway. Cell motility can be affected by PAKs phosphorylation of cytoskeletal targets, such as LIMK, which phosphorylates cofilin. PAK1 also phosphorylates Bad directly and indirectly via Raf-1, thus promoting cell survival by anti-apoptosis. NFκB is regulated by PAK indirectly to promote cell survival. Other cancer hallmarks are also affected indirectly by PAKs.
